Regulon: CooA regulon
Species: Desulfovibrio desulfuricans subsp. desulfuricans str. ATCC 27774
Database: RegPrecise 3
Biological process: Carbon monoxide utilization
Regulator family: CRP
Regulator locus tag: Ddes_0383
Regulog: CooA - Desulfovibrionales
Regulator type: Transcription factor
Size: 2 genes in 1 operons
Method: comparative genomics reconstruction; positions are relative to the first gene's start codon

Regulated operons:
Operon cooS-cooC
  Site: TGTCAGCCAGCCGACA at -117 (score 6.1)
  cooS (Ddes_0382): Carbon monoxide dehydrogenase CooS subunit (EC 1.2.99.2)
  cooC (Ddes_0381): CO dehydrogenase accessory protein CooC (nickel insertion)
